Organism: Pseudomonas aeruginosa PAO1
Location: Cytoplasmic Membrane
General function: oxidation-reduction process
Specific function: catalytic activity, adenyl nucleotide binding, oxidoreductase activity, acting on CH-OH group of donors, flavin adenine dinucleotide binding

Gene Ontology:
Function: catalytic activity; adenyl nucleotide binding; oxidoreductase activity, acting on CH-OH group of donors; flavin adenine dinucleotide binding
Process: oxidation-reduction process

Protein: conserved hypothetical protein (PA3983)